# N-Acetyl-alpha-D-glucosaminide
KEGG compound C04019

[Properties]
  Formula: C8H14NO6R

[Cross-references]
  PubChem: 6725
  ChEBI: 27425
